Possible Homo sapiens genes, matched automatically to the figure's text: SHH, MYC, SUFU, BCL2, PTCH1, GLI2, GLI3, SMO, VEGFA, HHAT, CCND1, GLI1
Possible Mus musculus genes, matched automatically to the figure's text: Shh, Myc, Sufu, Bcl2, Ptch1, Gli2, Gli3, Smo, Vegfa, Hhat, Ccnd1, Gli1

Caption: Simplified diagram of SHH pathway activation in vertebrates. SHH ligand undergoes posttranslational cleavage into N- and C-terminal SHH. Structural modifications of N-SHH caused by C-SHH and HHAT lead to its binding with the PTCH1 receptor. This stimulates SMO protein to process GLI2 and GLI3, which dissociate from the SUFU protein and finally stimulate the expression of target genes (MYC, BCL2, VEGFA, CCND1, PTCH1 and GLI1). The latter encodes another transcriptional activator of SHH signaling (). Three SHH pathway inhibitors are presented in the figure: RU-SKI43 blocks the activity of the HHAT enzyme (), cyclopamine inhibits conformational changes of the SMO protein () and GANT61 modifies the structure of GLI1 and GLI2, preventing their interaction with double-stranded DNA (). Blue circles, proteins of the SHH signaling pathway; red circle, negative SHH pathway regulator; yellow circles, SHH cascade target genes; and orange rectangle, enzyme. SHH, sonic hedgehog ligand; C-SHH, C-terminal part of the SHH ligand; N-SHH, N-terminal part of the SHH ligand; HHAT, hedgehog acyltransferase; PTCH1, patched 1; SMO, smoothened; SUFU, suppressor of fused homolog; GLI1,2,3, glioma-associated zinc finger protein 1, 2, 3; GLI2,3A, activated glioma-associated zinc finger protein 2, 3; VEGFA, vascular endothelial growth factor A; CCND1, cyclin D1; GANT61, GLI-antagonist 61.
Paper: Expression levels of sonic hedgehog pathway genes and their targets are upregulated in early clear cell renal cell carcinoma. Anna Kotulak-Chrzaszcz, et al. Int J Mol Med. 2022 May;49(5):58. PMC8920499, F1
Pathway figure: Expression levels of sonic hedgehog pathway genes and their targets are upregulated in early clear cell renal cell carcinoma
